MNXR137113: L-Methionine S-oxide transport via proton symport

Reaction: PMF [side 1] + L-methionine S-oxide [side 1] = PMF [side 2] + L-methionine S-oxide [side 2]
Mass and charge balanced. Transport between compartments.
Compounds:
- PMF (MNXM01; mnx:PMF), H, charge 1, SMILES [H+]
- L-methionine S-oxide (MNXM1364200; chebi:17016), C5H11NO3S, charge 0, SMILES CS(=O)CC[C@H](N)C(=O)O

The same reaction in each source database:
- ModelSEED rxn12603 (L-Methionine S-oxide transport via proton symport): H+ [outside] + L-Methionine S-oxide [outside] = H+ [inside] + L-Methionine S-oxide [inside]
